Text mining of the figure suggests these Homo sapiens genes: CAT, TAB2, TAB1, POR, TAB3, STAT3, JUN

Caption: The increased gene expression of the TLR signaling pathway in 85As2 cells compared to MKN45cl85 cells was demonstrated by MetaCore analysis of the DNA microarray. Red represents increased gene expression and blue represents decreased gene expression in 85As2 cells compared to MKN45cl85 cells.
Paper: Leukemia inhibitory factor via the Toll-like receptor 5 signaling pathway involves aggravation of cachexia induced by human gastric cancer-derived 85As2 cells in rats. Kiyoshi Terawaki, et al. Oncotarget. 2018 Oct 5;9(78):34748-34764. PMC6205166, F4
Pathway figure: Leukemia inhibitory factor via the Toll-like receptor 5 signaling pathway involves aggravation of cachexia induced by human gastric cancer-derived 85As2 cells in rats
